Schematic diagram depicting how peroxynitrite (ONOO-) is generated by iNOS and NADPH oxidase to stimulate [LMW-Fe]i response from a chelatable pool of iron for activation of IKK and NFKB in LPS or TNFAlpha-treated macrophages
Metabolic Reprogramming and Cell Fate Regulation in Alcoholic Liver Disease. Hidekazu Tsukamoto. Pancreatology. ;15(0):S61-S65. PMC4515387, F1

A schematic diagram depicting how peroxynitrite (ONOO-) is generated by iNOS and NADPH oxidase to stimulate [LMW-Fe]i response from a chelatable pool of iron for activation of IKK and NF-κB in LPS or TNFα-treated macrophages. The inhibitors indicated in red are used to demonstrate the involvement of iNOS, NADPH oxidase, superoxide anion, peroxynitrite, and [LMW-Fe]i in this pathway: L-NIL, L-N6-(1-iminoethyl)lysine; dnRAC1, a dominant negative mutant of Rac1; Cu, Zn-SOD, superoxide dismutase; FeTTPS, 5,10,15,20-tetrakis(4-sulfonatophenyl)porphyrinato iron (III) chloride; L1, 1,2-dimethyl-3-hydroxypyridin-4-one; HBED, N,N′-bis-2-hydroxybenzylethlenediamine-N,N-diacetic acid. B. A schematic summary of how Fe2+ generated by the [LMW-Fe]i response, activates p21Ras and TAK1 in caveolin-1 positive endocytic compartments and their interactive activation of PI3K and downstream kinases for IKK activation. In these pathways, superoxide anion (O2·−) inhibits protein tyrosine phosphatase (PTP) leading to activation of c-Src (Src) and then p21Ras. At the same time O2·− activates TAK1 via K63-linked TRAF6 polyubiquitination (TRAF6-(K63)polyUb) and its association with TAK1 via TAB. Activation of p21Ras and TAK1 results in activation of MEK1 and NIK, respectively, which phosphorylate IKK for activation. P21Ras and TAK1 also contribute to activation of PI3K, further supporting IKK activation.
